Glycosphingolipid biosynthesis - ganglioseries in Arabidopsis thaliana
Subsystem of OptFlux repository model AraGEM, a genome-scale metabolic model of Arabidopsis thaliana. It holds 2 reactions and 4 genes.

- GM1 + H2O_c -> GM2 + Galactose in the cytosol. glycosyl hydrolase family 35 protein (EC 3.2.1.23), encoded by BGAL2 or AT3G54440.
- GM2 + H2O_c -> GM3 + N-Acetyl-D-galactosamine in the cytosol. glycosyl hydrolase family 20 protein (EC 3.2.1.52), encoded by HEXO2 or HEXO1.